Reaction: (S)-cheilanthifoline + H(+) + 2 O2 = 2 H2O2 + dehydrocheilanthifoline
Mass and charge balanced.

The same reaction in each source database:
- MetaCyc: (S)-cheilanthifoline + 2 dioxygen + H+ => dehydrocheilanthifoline + 2 hydrogen peroxide

Names: tetrahydroberberine oxidase
EC numbers: 1.3.3.8 (tetrahydroberberine oxidase)
Source identifiers: MetaCyc RXN-20169
MetaNetX MNXR164635
